Disease: Clark-Baraitser syndrome
KEGG disease H02984
Category: Congenital malformation

Clark-Baraitser syndrome (CLABARS) is a rare autosomal dominant intellectual disability syndrome characterized by intellectual disability, which may be accompanied by autism spectrum disorder (ASD), speech delay, and/or obesity. Moreover, this syndrome can also involve dysmorphic features. It has been reported that mutations in TRIP12 cause CLABARS. TRIP12 encodes an E3 ligase in the ubiquitin pathway.

## Genes
* TRIP12 (thyroid hormone receptor interactor 12)

## Parent group
* Autosomal dominant intellectual developmental disorder

## Classification
* Human diseases in ICD-11 classification > 20 Developmental anomalies > LD90  Conditions with disorders of intellectual development as a relevant clinical feature

## Cross-references
* ICD-11: LD90.Y
* MeSH: C536208
* OMIM: 617752

## References
* Louie RJ et al. Clark-Baraitser syndrome is associated with a nonsense alteration in the autosomal gene TRIP12. Am J Med Genet A 182:595-596 (2020) doi:10.1002/ajmg.a.61443
* Zhang J et al. Haploinsufficiency of the E3 ubiquitin-protein ligase gene TRIP12 causes intellectual disability with or without autism spectrum disorders, speech delay,  and dysmorphic features. Hum Genet 136:377-386 (2017) doi:10.1007/s00439-017-1763-1
* van der Laan L et al. Episignature Mapping of TRIP12 Provides Functional Insight into Clark-Baraitser Syndrome. Int J Mol Sci 23:ijms232213664 (2022) doi:10.3390/ijms232213664
